NAD Metabolism in Homo sapiens
Subsystem of Bordbar2011_TissueSpecific-Hepatocyte_MetabolicNetwork (BioModels MODEL1111070001), a genome-scale metabolic model of Homo sapiens. It holds 1 reaction and 2 genes.

1. NAD(P) transhydrogenase (THD1im)
   H+ [cytoplasm] + NADH [mitochondrion] + NADP+ [mitochondrion] -> H+ [mitochondrion] + NAD+ [mitochondrion] + NADPH [mitochondrion]
   Genes: NM_012343.2 or NM_182977.1